desnitroimidacloprid
Mus musculus, Comparative Toxicogenomics Database, MeSH C529522

Desnitroimidacloprid results in increased phosphorylation of protein:
- Mapk1, Mapk3 (PMID 12460746)

Interactions in context:
- 1,2-bis(2-aminophenoxy)ethane N,N,N',N'-tetraacetic acid acetoxymethyl ester inhibits the reaction [desnitroimidacloprid results in increased phosphorylation of MAPK1 protein] (PMID 12460746)
- 1-(6-((3-methoxyestra-1,3,5(10)-trien-17-yl)amino)hexyl)-1H-pyrrole-2,5-dione inhibits the reaction [desnitroimidacloprid results in increased phosphorylation of MAPK1 protein] (PMID 12460746)
- 2-(2-amino-3-methoxyphenyl)-4H-1-benzopyran-4-one inhibits the reaction [desnitroimidacloprid results in increased phosphorylation of MAPK1 protein] (PMID 12460746)
- 2-aminoethoxydiphenyl borate inhibits the reaction [desnitroimidacloprid results in increased phosphorylation of MAPK1 protein] (PMID 12460746)
- bisindolylmaleimide I inhibits the reaction [desnitroimidacloprid results in increased phosphorylation of MAPK1 protein] (PMID 12460746)
- Mecamylamine inhibits the reaction [desnitroimidacloprid results in increased phosphorylation of MAPK1 protein] (PMID 12460746)
- 1,2-bis(2-aminophenoxy)ethane N,N,N',N'-tetraacetic acid acetoxymethyl ester inhibits the reaction [desnitroimidacloprid results in increased phosphorylation of MAPK3 protein] (PMID 12460746)
- 1-(6-((3-methoxyestra-1,3,5(10)-trien-17-yl)amino)hexyl)-1H-pyrrole-2,5-dione inhibits the reaction [desnitroimidacloprid results in increased phosphorylation of MAPK3 protein] (PMID 12460746)
- 2-(2-amino-3-methoxyphenyl)-4H-1-benzopyran-4-one inhibits the reaction [desnitroimidacloprid results in increased phosphorylation of MAPK3 protein] (PMID 12460746)
- 2-aminoethoxydiphenyl borate inhibits the reaction [desnitroimidacloprid results in increased phosphorylation of MAPK3 protein] (PMID 12460746)
- bisindolylmaleimide I inhibits the reaction [desnitroimidacloprid results in increased phosphorylation of MAPK3 protein] (PMID 12460746)
- Mecamylamine inhibits the reaction [desnitroimidacloprid results in increased phosphorylation of MAPK3 protein] (PMID 12460746)
